Reaction: NAD+ + (2R)-3-Butene-1,2-diol <-> Unknown + NADH + H+ (SABIO-RK)

Ovis aries: L-iditol 2-dehydrogenase (EC 1.1.1.14), SORD (P07846). Source: Substrate specificity of sheep liver sorbitol dehydrogenase (PMID 9461546).
  - (2R)-3-Butene-1,2-diol + NAD+ => NADH + H+ + Unknown; tissue liver; pH 7.4, 23.5 °C; Km((2R)-3-Butene-1,2-diol) 0.022 M, concentration(NAD+) 0.001 M, kcat 0.3 s^-1, kcat/Km((2R)-3-Butene-1,2-diol) 1.4e+04 M^-1 s^-1, concentration((2R)-3-Butene-1,2-diol) 0.0044 to 0.11 M
  - (2R)-3-Butene-1,2-diol + NAD+ => NADH + Unknown + H+; tissue liver; pH 9.9, 23.5 °C; Km((2R)-3-Butene-1,2-diol) 0.014 M, concentration((2R)-3-Butene-1,2-diol) 0.0028 to 0.07 M, kcat/Km((2R)-3-Butene-1,2-diol) 2e+05 M^-1 s^-1, kcat 2.8 s^-1, concentration(NAD+) 0.001 M